Type: protein
Organism: Homo sapiens

Curated causal relations that act on it:
1. NfKb-p65/p50 (complex: NFKB1, RELA) increases the expression of [this protein] by transcriptional regulation (indirect).
  Evidence (PMID 15659537; Homo sapiens): Overexpression of p50 inhibited [this protein] promoter activity and overexpression of Egr-1 inhibited transactivation of the [this protein] promoter by p65/p50.
2. EGR1 (Early growth response protein 1) represses the expression of [this protein] by transcriptional regulation (indirect).
  Evidence (PMID 15659537; Homo sapiens): Overexpression of p50 inhibited [this protein] promoter activity and overexpression of Egr-1 inhibited transactivation of the [this protein] promoter by p65/p50.
3. PPARD (Peroxisome proliferator-activated receptor delta) represses the expression of [this protein] by transcriptional regulation (indirect).
  Evidence (PMID 15591138; Homo sapiens, placental cell line): Peroxisome proliferator-activated receptor delta suppresses 11beta-hydroxysteroid dehydrogenase type 2 gene expression in human placental trophoblast cells.

Regulated entity: HSD11B2
Identifier: P80365
Protein name: 11-beta-hydroxysteroid dehydrogenase type 2